# SOX2-VRK1 complex

Organism: Homo sapiens
Source: CORUM
Purification: coimmunoprecipitation
Reference: PMID 27334688

Sox2 and VRK1 proteins synergistically cooperate in the activation of CCND1 gene expression and thus can contribute together to cell cycle progression and proliferation (PMID: 27334688).

Subunits (2):
- VRK1 (VRK serine/threonine kinase 1): Serine/threonine-protein kinase VRK1
- SOX2 (SRY-box transcription factor 2): Transcription factor SOX-2

Functions: RNA polymerase II sequence-specific DNA-binding transcription factor recruiting activity; cell population proliferation
